hcar1-4 (ZFIN:ZDB-GENE-111111-10)
GO-CAM causal activity model. Organism: Danio rerio.

Annotated activities:
- hcar1-4 acts causally upstream of or within response to wounding [PMID 23934216]